RTN4IP1: innate immunity interactions
Curated in InnateDB. Organism: Homo sapiens.

- PRDM1 interacts with RTN4IP1 (physical association; RTN4IP1 dna). chromatin immunoprecipitation assay, B cell, plasmacytoma cell line, PMID 20421211; electrophoretic mobility supershift assay, fibroblast, kidney, PMID 20421211